# Deacylation: reactions of human microbiome metabolites

Source: MiMeDB, the Microbial Metabolites Database

## Reactions (main precursor => main product)
CL(12:0/14:1(11Z)/18:0/22:1(11Z)) => 2-MLCL(12:0/0:0/18:0/22:1(11Z)); enzyme: Cardiolipin-specific deacylase 1, mitochondrial; found in 2 microbes, among them Saccharomyces cerevisiae, Schizosaccharomyces pombe; source RHEA
CL(12:0/14:1(11Z)/18:0/22:1(9Z)) => 2-MLCL(12:0/0:0/18:0/22:1(9Z)); enzyme: Cardiolipin-specific deacylase 1, mitochondrial; found in 2 microbes, among them Saccharomyces cerevisiae, Schizosaccharomyces pombe; source RHEA
CL(12:0/14:1(11Z)/18:0/24:0) => 2-MLCL(12:0/0:0/18:0/24:0); enzyme: Cardiolipin-specific deacylase 1, mitochondrial; found in 2 microbes, among them Saccharomyces cerevisiae, Schizosaccharomyces pombe; source RHEA
CL(12:0/14:1(11Z)/18:0/24:1(11Z)) => 2-MLCL(12:0/0:0/18:0/24:1(11Z)); enzyme: Cardiolipin-specific deacylase 1, mitochondrial; found in 2 microbes, among them Saccharomyces cerevisiae, Schizosaccharomyces pombe; source RHEA
CL(12:0/14:1(11Z)/18:0/24:1(9Z)) => 2-MLCL(12:0/0:0/18:0/24:1(9Z)); enzyme: Cardiolipin-specific deacylase 1, mitochondrial; found in 2 microbes, among them Saccharomyces cerevisiae, Schizosaccharomyces pombe; source RHEA
CL(12:0/14:1(11Z)/18:0/26:0) => 2-MLCL(12:0/0:0/18:0/26:0); enzyme: Cardiolipin-specific deacylase 1, mitochondrial; found in 2 microbes, among them Saccharomyces cerevisiae, Schizosaccharomyces pombe; source RHEA
CL(12:0/14:1(11Z)/18:0/26:1(11Z)) => 2-MLCL(12:0/0:0/18:0/26:1(11Z)); enzyme: Cardiolipin-specific deacylase 1, mitochondrial; found in 2 microbes, among them Saccharomyces cerevisiae, Schizosaccharomyces pombe; source RHEA
CL(12:0/14:1(11Z)/18:0/28:0) => 2-MLCL(12:0/0:0/18:0/28:0); enzyme: Cardiolipin-specific deacylase 1, mitochondrial; found in 2 microbes, among them Saccharomyces cerevisiae, Schizosaccharomyces pombe; source RHEA
CL(12:0/14:1(11Z)/18:0/28:1(11Z)) => 2-MLCL(12:0/0:0/18:0/28:1(11Z)); enzyme: Cardiolipin-specific deacylase 1, mitochondrial; found in 2 microbes, among them Saccharomyces cerevisiae, Schizosaccharomyces pombe; source RHEA
CL(12:0/14:1(11Z)/18:1(11Z)/18:1(11Z)) => 2-MLCL(12:0/0:0/18:1(11Z)/18:1(11Z)); enzyme: Cardiolipin-specific deacylase 1, mitochondrial; found in 2 microbes, among them Saccharomyces cerevisiae, Schizosaccharomyces pombe; source RHEA
CL(12:0/14:1(11Z)/18:1(11Z)/18:1(9Z)) => 2-MLCL(12:0/0:0/18:1(11Z)/18:1(9Z)); enzyme: Cardiolipin-specific deacylase 1, mitochondrial; found in 2 microbes, among them Saccharomyces cerevisiae, Schizosaccharomyces pombe; source RHEA
CL(12:0/14:1(11Z)/18:1(11Z)/20:0) => 2-MLCL(12:0/0:0/18:1(11Z)/20:0); enzyme: Cardiolipin-specific deacylase 1, mitochondrial; found in 2 microbes, among them Saccharomyces cerevisiae, Schizosaccharomyces pombe; source RHEA
CL(12:0/14:1(11Z)/18:1(11Z)/20:1(11Z)) => 2-MLCL(12:0/0:0/18:1(11Z)/20:1(11Z)); enzyme: Cardiolipin-specific deacylase 1, mitochondrial; found in 2 microbes, among them Saccharomyces cerevisiae, Schizosaccharomyces pombe; source RHEA
CL(12:0/14:1(11Z)/18:1(11Z)/20:1(13Z)) => 2-MLCL(12:0/0:0/18:1(11Z)/20:1(13Z)); enzyme: Cardiolipin-specific deacylase 1, mitochondrial; found in 2 microbes, among them Saccharomyces cerevisiae, Schizosaccharomyces pombe; source RHEA
CL(12:0/14:1(11Z)/18:1(11Z)/22:0) => 2-MLCL(12:0/0:0/18:1(11Z)/22:0); enzyme: Cardiolipin-specific deacylase 1, mitochondrial; found in 2 microbes, among them Saccharomyces cerevisiae, Schizosaccharomyces pombe; source RHEA
CL(12:0/14:1(11Z)/18:1(11Z)/22:1(11Z)) => 2-MLCL(12:0/0:0/18:1(11Z)/22:1(11Z)); enzyme: Cardiolipin-specific deacylase 1, mitochondrial; found in 2 microbes, among them Saccharomyces cerevisiae, Schizosaccharomyces pombe; source RHEA
CL(12:0/14:1(11Z)/18:1(11Z)/22:1(9Z)) => 2-MLCL(12:0/0:0/18:1(11Z)/22:1(9Z)); enzyme: Cardiolipin-specific deacylase 1, mitochondrial; found in 2 microbes, among them Saccharomyces cerevisiae, Schizosaccharomyces pombe; source RHEA
CL(12:0/14:1(11Z)/20:1(11Z)/20:1(11Z)) => 2-MLCL(12:0/0:0/20:1(11Z)/20:1(11Z)); enzyme: Cardiolipin-specific deacylase 1, mitochondrial; found in 2 microbes, among them Saccharomyces cerevisiae, Schizosaccharomyces pombe; source RHEA
CL(12:0/14:1(11Z)/20:1(11Z)/20:1(13Z)) => 2-MLCL(12:0/0:0/20:1(11Z)/20:1(13Z)); enzyme: Cardiolipin-specific deacylase 1, mitochondrial; found in 2 microbes, among them Saccharomyces cerevisiae, Schizosaccharomyces pombe; source RHEA
CL(12:0/14:1(11Z)/20:1(13Z)/20:1(11Z)) => 2-MLCL(12:0/0:0/20:1(13Z)/20:1(11Z)); enzyme: Cardiolipin-specific deacylase 1, mitochondrial; found in 2 microbes, among them Saccharomyces cerevisiae, Schizosaccharomyces pombe; source RHEA
CL(12:0/14:1(11Z)/20:1(13Z)/20:1(13Z)) => 2-MLCL(12:0/0:0/20:1(13Z)/20:1(13Z)); enzyme: Cardiolipin-specific deacylase 1, mitochondrial; found in 2 microbes, among them Saccharomyces cerevisiae, Schizosaccharomyces pombe; source RHEA
CL(12:0/14:1(11Z)/20:1(13Z)/22:0) => 2-MLCL(12:0/0:0/20:1(13Z)/22:0); enzyme: Cardiolipin-specific deacylase 1, mitochondrial; found in 2 microbes, among them Saccharomyces cerevisiae, Schizosaccharomyces pombe; source RHEA
CL(12:0/14:1(11Z)/20:1(13Z)/22:1(11Z)) => 2-MLCL(12:0/0:0/20:1(13Z)/22:1(11Z)); enzyme: Cardiolipin-specific deacylase 1, mitochondrial; found in 2 microbes, among them Saccharomyces cerevisiae, Schizosaccharomyces pombe; source RHEA
CL(12:0/14:1(11Z)/20:1(13Z)/22:1(9Z)) => 2-MLCL(12:0/0:0/20:1(13Z)/22:1(9Z)); enzyme: Cardiolipin-specific deacylase 1, mitochondrial; found in 2 microbes, among them Saccharomyces cerevisiae, Schizosaccharomyces pombe; source RHEA
CL(12:0/14:1(11Z)/20:1(13Z)/24:0) => 2-MLCL(12:0/0:0/20:1(13Z)/24:0); enzyme: Cardiolipin-specific deacylase 1, mitochondrial; found in 2 microbes, among them Saccharomyces cerevisiae, Schizosaccharomyces pombe; source RHEA
CL(12:0/14:1(11Z)/20:1(13Z)/24:1(11Z)) => 2-MLCL(12:0/0:0/20:1(13Z)/24:1(11Z)); enzyme: Cardiolipin-specific deacylase 1, mitochondrial; found in 2 microbes, among them Saccharomyces cerevisiae, Schizosaccharomyces pombe; source RHEA
CL(12:0/14:1(11Z)/20:1(13Z)/24:1(9Z)) => 2-MLCL(12:0/0:0/20:1(13Z)/24:1(9Z)); enzyme: Cardiolipin-specific deacylase 1, mitochondrial; found in 2 microbes, among them Saccharomyces cerevisiae, Schizosaccharomyces pombe; source RHEA
CL(12:0/14:1(11Z)/20:1(13Z)/26:0) => 2-MLCL(12:0/0:0/20:1(13Z)/26:0); enzyme: Cardiolipin-specific deacylase 1, mitochondrial; found in 2 microbes, among them Saccharomyces cerevisiae, Schizosaccharomyces pombe; source RHEA
CL(12:0/14:1(11Z)/20:1(13Z)/26:1(11Z)) => 2-MLCL(12:0/0:0/20:1(13Z)/26:1(11Z)); enzyme: Cardiolipin-specific deacylase 1, mitochondrial; found in 2 microbes, among them Saccharomyces cerevisiae, Schizosaccharomyces pombe; source RHEA
CL(12:0/14:1(11Z)/22:0/22:0) => 2-MLCL(22:0/22:0/12:0/0:0); enzyme: Cardiolipin-specific deacylase 1, mitochondrial; found in 2 microbes, among them Saccharomyces cerevisiae, Schizosaccharomyces pombe; source RHEA
CL(12:0/14:1(11Z)/22:0/22:1(11Z)) => 2-MLCL(12:0/0:0/22:0/22:1(11Z)); enzyme: Cardiolipin-specific deacylase 1, mitochondrial; found in 2 microbes, among them Saccharomyces cerevisiae, Schizosaccharomyces pombe; source RHEA
CL(12:0/14:1(11Z)/22:0/22:1(9Z)) => 2-MLCL(12:0/0:0/22:0/22:1(9Z)); enzyme: Cardiolipin-specific deacylase 1, mitochondrial; found in 2 microbes, among them Saccharomyces cerevisiae, Schizosaccharomyces pombe; source RHEA
CL(12:0/14:1(11Z)/22:0/24:0) => 2-MLCL(12:0/0:0/22:0/24:0); enzyme: Cardiolipin-specific deacylase 1, mitochondrial; found in 2 microbes, among them Saccharomyces cerevisiae, Schizosaccharomyces pombe; source RHEA
CL(12:0/14:1(11Z)/22:0/24:1(11Z)) => 2-MLCL(12:0/0:0/22:0/24:1(11Z)); enzyme: Cardiolipin-specific deacylase 1, mitochondrial; found in 2 microbes, among them Saccharomyces cerevisiae, Schizosaccharomyces pombe; source RHEA
CL(12:0/14:1(11Z)/22:0/24:1(9Z)) => 2-MLCL(12:0/0:0/22:0/24:1(9Z)); enzyme: Cardiolipin-specific deacylase 1, mitochondrial; found in 2 microbes, among them Saccharomyces cerevisiae, Schizosaccharomyces pombe; source RHEA
CL(12:0/14:1(11Z)/22:1(11Z)/22:1(11Z)) => 2-MLCL(22:1(11Z)/22:1(11Z)/12:0/0:0); enzyme: Cardiolipin-specific deacylase 1, mitochondrial; found in 2 microbes, among them Saccharomyces cerevisiae, Schizosaccharomyces pombe; source RHEA
CL(12:0/14:1(11Z)/22:1(11Z)/22:1(9Z)) => 2-MLCL(22:1(11Z)/22:1(9Z)/12:0/0:0); enzyme: Cardiolipin-specific deacylase 1, mitochondrial; found in 2 microbes, among them Saccharomyces cerevisiae, Schizosaccharomyces pombe; source RHEA
CL(12:0/14:1(11Z)/22:1(11Z)/24:0) => 2-MLCL(12:0/0:0/22:1(11Z)/24:0); enzyme: Cardiolipin-specific deacylase 1, mitochondrial; found in 2 microbes, among them Saccharomyces cerevisiae, Schizosaccharomyces pombe; source RHEA
CL(12:0/14:1(11Z)/22:1(11Z)/24:1(11Z)) => 2-MLCL(12:0/0:0/22:1(11Z)/24:1(11Z)); enzyme: Cardiolipin-specific deacylase 1, mitochondrial; found in 2 microbes, among them Saccharomyces cerevisiae, Schizosaccharomyces pombe; source RHEA
CL(12:0/14:1(11Z)/22:1(11Z)/24:1(9Z)) => 2-MLCL(12:0/0:0/22:1(11Z)/24:1(9Z)); enzyme: Cardiolipin-specific deacylase 1, mitochondrial; found in 2 microbes, among them Saccharomyces cerevisiae, Schizosaccharomyces pombe; source RHEA
CL(12:0/14:1(11Z)/22:1(9Z)/22:1(11Z)) => 2-MLCL(22:1(9Z)/22:1(11Z)/12:0/0:0); enzyme: Cardiolipin-specific deacylase 1, mitochondrial; found in 2 microbes, among them Saccharomyces cerevisiae, Schizosaccharomyces pombe; source RHEA
CL(12:0/14:1(11Z)/22:1(9Z)/22:1(9Z)) => 2-MLCL(22:1(9Z)/22:1(9Z)/12:0/0:0); enzyme: Cardiolipin-specific deacylase 1, mitochondrial; found in 2 microbes, among them Saccharomyces cerevisiae, Schizosaccharomyces pombe; source RHEA
CL(12:0/14:1(11Z)/22:1(9Z)/24:0) => 2-MLCL(12:0/0:0/22:1(9Z)/24:0); enzyme: Cardiolipin-specific deacylase 1, mitochondrial; found in 2 microbes, among them Saccharomyces cerevisiae, Schizosaccharomyces pombe; source RHEA
CL(12:0/14:1(11Z)/22:1(9Z)/24:1(11Z)) => 2-MLCL(12:0/0:0/22:1(9Z)/24:1(11Z)); enzyme: Cardiolipin-specific deacylase 1, mitochondrial; found in 2 microbes, among them Saccharomyces cerevisiae, Schizosaccharomyces pombe; source RHEA
CL(12:0/14:1(11Z)/22:1(9Z)/24:1(9Z)) => 2-MLCL(12:0/0:0/22:1(9Z)/24:1(9Z)); enzyme: Cardiolipin-specific deacylase 1, mitochondrial; found in 2 microbes, among them Saccharomyces cerevisiae, Schizosaccharomyces pombe; source RHEA
CL(12:0/14:1(9Z)/14:1(11Z)/20:1(13Z)) => 2-MLCL(12:0/0:0/14:1(11Z)/20:1(13Z)); enzyme: Cardiolipin-specific deacylase 1, mitochondrial; found in 2 microbes, among them Saccharomyces cerevisiae, Schizosaccharomyces pombe; source RHEA
CL(12:0/14:1(9Z)/14:1(11Z)/22:0) => 2-MLCL(12:0/0:0/14:1(11Z)/22:0); enzyme: Cardiolipin-specific deacylase 1, mitochondrial; found in 2 microbes, among them Saccharomyces cerevisiae, Schizosaccharomyces pombe; source RHEA
CL(12:0/14:1(9Z)/14:1(11Z)/22:1(11Z)) => 2-MLCL(12:0/0:0/14:1(11Z)/22:1(11Z)); enzyme: Cardiolipin-specific deacylase 1, mitochondrial; found in 2 microbes, among them Saccharomyces cerevisiae, Schizosaccharomyces pombe; source RHEA
CL(12:0/14:1(9Z)/14:1(11Z)/22:1(9Z)) => 2-MLCL(12:0/0:0/14:1(11Z)/22:1(9Z)); enzyme: Cardiolipin-specific deacylase 1, mitochondrial; found in 2 microbes, among them Saccharomyces cerevisiae, Schizosaccharomyces pombe; source RHEA
CL(12:0/14:1(9Z)/14:1(11Z)/24:0) => 2-MLCL(12:0/0:0/14:1(11Z)/24:0); enzyme: Cardiolipin-specific deacylase 1, mitochondrial; found in 2 microbes, among them Saccharomyces cerevisiae, Schizosaccharomyces pombe; source RHEA
CL(12:0/14:1(9Z)/14:1(11Z)/24:1(11Z)) => 2-MLCL(12:0/0:0/14:1(11Z)/24:1(11Z)); enzyme: Cardiolipin-specific deacylase 1, mitochondrial; found in 2 microbes, among them Saccharomyces cerevisiae, Schizosaccharomyces pombe; source RHEA
CL(12:0/14:1(9Z)/14:1(11Z)/24:1(9Z)) => 2-MLCL(12:0/0:0/14:1(11Z)/24:1(9Z)); enzyme: Cardiolipin-specific deacylase 1, mitochondrial; found in 2 microbes, among them Saccharomyces cerevisiae, Schizosaccharomyces pombe; source RHEA
CL(12:0/14:1(9Z)/14:1(11Z)/26:0) => 2-MLCL(12:0/0:0/14:1(11Z)/26:0); enzyme: Cardiolipin-specific deacylase 1, mitochondrial; found in 2 microbes, among them Saccharomyces cerevisiae, Schizosaccharomyces pombe; source RHEA
CL(12:0/14:1(9Z)/14:1(11Z)/26:1(11Z)) => 2-MLCL(12:0/0:0/14:1(11Z)/26:1(11Z)); enzyme: Cardiolipin-specific deacylase 1, mitochondrial; found in 2 microbes, among them Saccharomyces cerevisiae, Schizosaccharomyces pombe; source RHEA
CL(12:0/14:1(9Z)/14:1(11Z)/28:0) => 2-MLCL(12:0/0:0/14:1(11Z)/28:0); enzyme: Cardiolipin-specific deacylase 1, mitochondrial; found in 2 microbes, among them Saccharomyces cerevisiae, Schizosaccharomyces pombe; source RHEA
CL(12:0/14:1(9Z)/14:1(11Z)/28:1(11Z)) => 2-MLCL(12:0/0:0/14:1(11Z)/28:1(11Z)); enzyme: Cardiolipin-specific deacylase 1, mitochondrial; found in 2 microbes, among them Saccharomyces cerevisiae, Schizosaccharomyces pombe; source RHEA
CL(12:0/14:1(9Z)/14:1(11Z)/30:0) => 2-MLCL(12:0/0:0/14:1(11Z)/30:0); enzyme: Cardiolipin-specific deacylase 1, mitochondrial; found in 2 microbes, among them Saccharomyces cerevisiae, Schizosaccharomyces pombe; source RHEA
CL(12:0/14:1(9Z)/14:1(9Z)/20:0) => 2-MLCL(12:0/0:0/14:1(9Z)/20:0); enzyme: Cardiolipin-specific deacylase 1, mitochondrial; found in 2 microbes, among them Saccharomyces cerevisiae, Schizosaccharomyces pombe; source RHEA
CL(12:0/14:1(9Z)/14:1(9Z)/20:1(11Z)) => 2-MLCL(12:0/0:0/14:1(9Z)/20:1(11Z)); enzyme: Cardiolipin-specific deacylase 1, mitochondrial; found in 2 microbes, among them Saccharomyces cerevisiae, Schizosaccharomyces pombe; source RHEA
CL(12:0/14:1(9Z)/14:1(9Z)/20:1(13Z)) => 2-MLCL(12:0/0:0/14:1(9Z)/20:1(13Z)); enzyme: Cardiolipin-specific deacylase 1, mitochondrial; found in 2 microbes, among them Saccharomyces cerevisiae, Schizosaccharomyces pombe; source RHEA
CL(12:0/14:1(9Z)/14:1(9Z)/22:0) => 2-MLCL(12:0/0:0/14:1(9Z)/22:0); enzyme: Cardiolipin-specific deacylase 1, mitochondrial; found in 2 microbes, among them Saccharomyces cerevisiae, Schizosaccharomyces pombe; source RHEA
CL(12:0/14:1(9Z)/14:1(9Z)/22:1(11Z)) => 2-MLCL(12:0/0:0/14:1(9Z)/22:1(11Z)); enzyme: Cardiolipin-specific deacylase 1, mitochondrial; found in 2 microbes, among them Saccharomyces cerevisiae, Schizosaccharomyces pombe; source RHEA
CL(12:0/14:1(9Z)/14:1(9Z)/22:1(9Z)) => 2-MLCL(12:0/0:0/14:1(9Z)/22:1(9Z)); enzyme: Cardiolipin-specific deacylase 1, mitochondrial; found in 2 microbes, among them Saccharomyces cerevisiae, Schizosaccharomyces pombe; source RHEA
CL(12:0/14:1(9Z)/14:1(9Z)/24:0) => 2-MLCL(12:0/0:0/14:1(9Z)/24:0); enzyme: Cardiolipin-specific deacylase 1, mitochondrial; found in 2 microbes, among them Saccharomyces cerevisiae, Schizosaccharomyces pombe; source RHEA
CL(12:0/14:1(9Z)/14:1(9Z)/24:1(11Z)) => 2-MLCL(12:0/0:0/14:1(9Z)/24:1(11Z)); enzyme: Cardiolipin-specific deacylase 1, mitochondrial; found in 2 microbes, among them Saccharomyces cerevisiae, Schizosaccharomyces pombe; source RHEA
CL(12:0/14:1(9Z)/14:1(9Z)/24:1(9Z)) => 2-MLCL(12:0/0:0/14:1(9Z)/24:1(9Z)); enzyme: Cardiolipin-specific deacylase 1, mitochondrial; found in 2 microbes, among them Saccharomyces cerevisiae, Schizosaccharomyces pombe; source RHEA
CL(12:0/14:1(9Z)/14:1(9Z)/26:0) => 2-MLCL(12:0/0:0/14:1(9Z)/26:0); enzyme: Cardiolipin-specific deacylase 1, mitochondrial; found in 2 microbes, among them Saccharomyces cerevisiae, Schizosaccharomyces pombe; source RHEA
CL(12:0/14:1(9Z)/14:1(9Z)/26:1(11Z)) => 2-MLCL(12:0/0:0/14:1(9Z)/26:1(11Z)); enzyme: Cardiolipin-specific deacylase 1, mitochondrial; found in 2 microbes, among them Saccharomyces cerevisiae, Schizosaccharomyces pombe; source RHEA
CL(12:0/14:1(9Z)/14:1(9Z)/28:0) => 2-MLCL(12:0/0:0/14:1(9Z)/28:0); enzyme: Cardiolipin-specific deacylase 1, mitochondrial; found in 2 microbes, among them Saccharomyces cerevisiae, Schizosaccharomyces pombe; source RHEA
CL(12:0/14:1(9Z)/14:1(9Z)/28:1(11Z)) => 2-MLCL(12:0/0:0/14:1(9Z)/28:1(11Z)); enzyme: Cardiolipin-specific deacylase 1, mitochondrial; found in 2 microbes, among them Saccharomyces cerevisiae, Schizosaccharomyces pombe; source RHEA
CL(12:0/14:1(9Z)/14:1(9Z)/30:0) => 2-MLCL(12:0/0:0/14:1(9Z)/30:0); enzyme: Cardiolipin-specific deacylase 1, mitochondrial; found in 2 microbes, among them Saccharomyces cerevisiae, Schizosaccharomyces pombe; source RHEA
CL(12:0/14:1(9Z)/15:0/23:1(11Z)) => 2-MLCL(12:0/0:0/15:0/23:1(11Z)); enzyme: Cardiolipin-specific deacylase 1, mitochondrial; found in 2 microbes, among them Saccharomyces cerevisiae, Schizosaccharomyces pombe; source RHEA
CL(12:0/14:1(9Z)/15:0/23:1(9Z)) => 2-MLCL(12:0/0:0/15:0/23:1(9Z)); enzyme: Cardiolipin-specific deacylase 1, mitochondrial; found in 2 microbes, among them Saccharomyces cerevisiae, Schizosaccharomyces pombe; source RHEA
CL(12:0/14:1(9Z)/15:0/25:0) => 2-MLCL(12:0/0:0/15:0/25:0); enzyme: Cardiolipin-specific deacylase 1, mitochondrial; found in 2 microbes, among them Saccharomyces cerevisiae, Schizosaccharomyces pombe; source RHEA
CL(12:0/14:1(9Z)/15:0/25:1(11Z)) => 2-MLCL(12:0/0:0/15:0/25:1(11Z)); enzyme: Cardiolipin-specific deacylase 1, mitochondrial; found in 2 microbes, among them Saccharomyces cerevisiae, Schizosaccharomyces pombe; source RHEA
CL(12:0/14:1(9Z)/15:0/25:1(9Z)) => 2-MLCL(12:0/0:0/15:0/25:1(9Z)); enzyme: Cardiolipin-specific deacylase 1, mitochondrial; found in 2 microbes, among them Saccharomyces cerevisiae, Schizosaccharomyces pombe; source RHEA
CL(12:0/14:1(9Z)/15:0/27:0) => 2-MLCL(12:0/0:0/15:0/27:0); enzyme: Cardiolipin-specific deacylase 1, mitochondrial; found in 2 microbes, among them Saccharomyces cerevisiae, Schizosaccharomyces pombe; source RHEA
CL(12:0/14:1(9Z)/15:0/27:1(11Z)) => 2-MLCL(12:0/0:0/15:0/27:1(11Z)); enzyme: Cardiolipin-specific deacylase 1, mitochondrial; found in 2 microbes, among them Saccharomyces cerevisiae, Schizosaccharomyces pombe; source RHEA
CL(12:0/14:1(9Z)/15:0/27:1(9Z)) => 2-MLCL(12:0/0:0/15:0/27:1(9Z)); enzyme: Cardiolipin-specific deacylase 1, mitochondrial; found in 2 microbes, among them Saccharomyces cerevisiae, Schizosaccharomyces pombe; source RHEA
CL(12:0/14:1(9Z)/15:0/29:0) => 2-MLCL(12:0/0:0/15:0/29:0); enzyme: Cardiolipin-specific deacylase 1, mitochondrial; found in 2 microbes, among them Saccharomyces cerevisiae, Schizosaccharomyces pombe; source RHEA